Drug: Desmoteplase (USAN/INN)
KEGG drug D03695

## Properties
- Source: Desmodus rotundus

## Efficacy
- Thrombolytic, Tissue plasminogen activator (t-PA)

## Interactions
- DDI search

## Class
- Blood modifier agent
- DG01950  Antithrombotic agent
- DG01707  Fibrinolytic
- DG01664  Tissue plasminogen activator (t-PA)

## Classification
- Drug groups > Blood modifier agent > DG01950  Antithrombotic agent > DG01707  Fibrinolytic > DG01664  Tissue plasminogen activator (t-PA)

## Comment
- recombinant tissue plasminogen activator (rt-PA) [EC:3.4.21.68]
- Treatment of acute myocardial infarction, acute ischemic stroke, pulmonary embolism and hemodialysis

## Cross-references
- CAS: 145137-38-8
- PubChem: 17397788
